MirhakkakSchaeuble2021 - a Candida albicans genome-scale metabolic model reconstruction (BioModels MODEL2110210002): Reactions with no subsystem (part 4 of 17)
Organism: Candida albicans
3082 reactions and 770 genes.

- H2O + oxygen + L-alanine -> pyruvate + H2O2 + NH3 in the cytosol. r1088iLC915R05861, encoded by DAO1 [CAALFM_C103670CA].
- 2 pyruvate -> CO2 + (2S)-2-hydroxy-2-methyl-3-oxobutanoate in the cytosol. (S)-2-acetolactate pyruvate-lyase (carboxylating), encoded by ILV2 [CAALFM_C302320WA].
- (2S)-2-hydroxy-2-methyl-3-oxobutanoate <-> 3-hydroxy-3-methyl-2-oxobutanoate in the cytosol. (S)-2-Acetolactate methylmutase, encoded by ILV5 [CAALFM_C600870CA].
- 3-hydroxy-3-methyl-2-oxobutanoate -> H2O + (R)-3-methyl-2-oxobutanoate in the cytosol. r788AORYZAE, encoded by ILV3 [CAALFM_C505410CA].
- H2O + acetyl-CoA + (R)-3-methyl-2-oxobutanoate -> CoA + 2-isopropylmalate in the cytosol. r798AORYZAE, encoded by LEU4 [CAALFM_C100170WA] or LEU42 [CAALFM_C209750WA].
- 3-isopropylmalate <-> 2-isopropylmalate in the cytosol. r618ANIDULANSR10170, encoded by LEU1 [CAALFM_CR00360CA].
- 9 H2O + NAD(+) + 2 2-isopropylmalate -> NADH + 7 CO2 + (2S)-2-isopropyl-3-oxosuccinate in the cytosol. R400ANIGER, no gene assigned.
- NADH + (2S)-2-isopropyl-3-oxosuccinate -> NAD(+) + 3-isopropylmalate in the cytosol. r0061YCM606R04426, encoded by LEU2 [CAALFM_C700400WA].
- NAD(+) + 3-isovaleryl-CoA -> NADH + 3-methylbut-2-enoyl-CoA in the cytosol. r231iLC915R04095, encoded by CAALFM_CR08920WA.
- H2O + ATP + CO2 + 3-methylbut-2-enoyl-CoA <-> ADP + phosphate + trans-3-methylglutaconyl-CoA in the cytosol. r1082iLC915R04138, no gene assigned.
- H2O + 3-methylbut-2-enoyl-CoA -> 3-Hydroxyisovaleryl-CoA in the cytosol. 3-hydroxyisovaleryl-CoA hydro-lyase, no gene assigned.
- NAD(+) + L-histidinol <-> NADH + L-histidinal in the cytosol. r40iLC915R03012, encoded by HIS4 [CAALFM_C400140CA].
- H2O + NAD(+) + 3-Methoxy-4-hydroxyphenylacetaldehyde -> NADH + homovanillate in the cytosol. 3-Methoxy-4-hydroxyphenylacetaldehyde:NAD+ oxidoreductase, encoded by CAALFM_CR04870CA.
- NADH + chloral hydrate <-> H2O + NAD(+) + trichloroethanol in the cytosol. trichloroethanol:NAD+ oxidoreductase, encoded by ADH2 [CAALFM_C108330CA].
- NADH + oxygen + ethylbenzene <-> H2O + NAD(+) + (S)-1-phenylethanol in the cytosol. rxn11656, no gene assigned.
- NAD(+) + precorrin-2 -> NADH + sirohydrochlorin in the cytosol. r0998YCM606R03947, encoded by MET8 [CAALFM_C307210WA].
- sirohydrochlorin + Fe2+ -> siroheme in the cytosol. r1760AORYZAE, encoded by MET8 [CAALFM_C307210WA].
- sirohydrochlorin + Fe2+ -> siroheme in the cytosol. r0999YCM606R02864, encoded by MET8 [CAALFM_C307210WA].
- NAD(+) + (2E,6E)-farnesol <-> NADH + (2E,6E)-farnesal in the cytosol. RXN13748MetaCyc, no gene assigned.
- H2O + NAD(+) + (2E,6E)-farnesal <-> NADH + (2-trans-6-trans)-farnesoate in the cytosol. RXN11619MetaCyc, no gene assigned.
- NAD(+) + CoA + 2-methyl-3-oxopropanoic acid -> NADH + CO2 + propionyl-CoA in the cytosol. r815AORYZAER00922, encoded by ALD6 [CAALFM_C405130CA].
- propionyl-CoA + (R)-carnitine <-> CoA + propionylcarnitine in the cytosol. r1105iAL1006, no gene assigned.
- CoA + Propionyl-adenosine monophosphate <-> AMP + propionyl-CoA in the cytosol. Propionyladenylate:CoA propionyltransferase, encoded by ACS1 [CAALFM_C210350CA] or ACS2 [CAALFM_C104290CA].
- ATP + CoA + propionate <-> diphosphate + AMP + propionyl-CoA in the cytosol. R76ANIGERR00925, encoded by ACS1 [CAALFM_C210350CA] or ACS2 [CAALFM_C104290CA].
- pyruvate + (S)-methylmalonyl-CoA <-> oxaloacetate + propionyl-CoA in the cytosol. (S)-2-Methyl-3-oxopropanoyl-CoA:pyruvate carboxyltransferase, no gene assigned.
- H2O + acetyl-CoA + oxaloacetate -> CoA + citrate in the cytosol. r0300YCM606R00351, encoded by CIT1 [CAALFM_CR03500WA].
- citrate -> H2O + cis-aconitate in the cytosol. r0302YCM606R01325, encoded by ACO1 [CAALFM_CR08210CA].
- H2O + cis-aconitate <-> isocitrate in the cytosol. r0280YCM606R01900, encoded by ACO1 [CAALFM_CR08210CA].
- isocitrate -> succinate + glyoxylate in the cytosol. r0662YCM606R00479, encoded by ICL1 [CAALFM_C104500WA].
- H2O + (-)-ureidoglycolate <-> CO2 + glyoxylate + 2 NH3 in the cytosol. R517ANIGERR00469, no gene assigned.
- glyoxylate + L-Kynurenine <-> glycine + 4-(2-Aminophenyl)-2,4-dioxobutanoate in the cytosol. L-Kynurenine:glyoxylote aminotransferase (cyclizing), no gene assigned.
- ATP + glycine + transfer RNA -> diphosphate + AMP + Glycyl-tRNA(Gly) in the cytosol. r759AORYZAE, no gene assigned.
- B00002 + glycine + lipoamide <-> CO2 + S-Aminomethyldihydrolipoylprotein in the cytosol. r578ANIDULANS, encoded by GCV2 [CAALFM_C108400CA].
- H2O + R-S-alanylglycine <-> glycine + R-S-Cysteine in the cytosol. rxn12003, encoded by CAALFM_C504300CA.
- H2O + gly-asn <-> glycine + L-asparagine in the cytosol. RXN06982MetaCyc, no gene assigned.
- H2O + ala-gly <-> glycine + L-alanine in the cytosol. RXN06977MetaCyc, no gene assigned.
- 4-hydroxy-L-threonine <-> glycine + glycolaldehyde in the cytosol. 4-hydroxy-L-threonine aldolase, no gene assigned.
- glycine + Lipoylprotein -> CO2 + S-Aminomethyldihydrolipoylprotein in the cytosol. r0506YCM606R03425, encoded by GCV2 [CAALFM_C108400CA].
- L-serine + H4MPT <-> H2O + glycine + 5,10-methylene-tetrahydromethanopterin in the cytosol. 5,10-methylenetetrahydromethanopterin:glycine hydroxymethyltransferase, encoded by SHM1 [CAALFM_C703330CA] or SHM2 [CAALFM_C603760CA].
- H2O + gly-met <-> glycine + L-methionine in the cytosol. RXN06974MetaCyc, no gene assigned.
- ATP + glycine + 5-Phosphoribosylamine -> ADP + phosphate + 5'-Phosphoribosylglycinamide in the cytosol. r0914YCM606R04144, encoded by ADE5,7 [CAALFM_C107890CA].
- H2O + 5,10-methenyltetrahydrofolate + 5'-Phosphoribosylglycinamide -> tetrahydrofolate + 5'-Phosphoribosyl-N-formylglycinamide in the cytosol. r0152iAL1006R04326, encoded by ADE8 [CAALFM_C203090CA].
- NAD(+) + tetrahydrofolate <-> NADH + dihydrofolate in the cytosol. r258iLC915R00936, encoded by DFR1 [CAALFM_C703130CA].
- NADPH + dihydrofolate -> NADP(+) + tetrahydrofolate in the cytosol. r0344YCM606R00939, encoded by DFR1 [CAALFM_C703130CA].
- H2O + NADP(+) + betaine aldehyde -> NADPH + glycine betaine in the cytosol. p-Cumic alcohol:NADP+ oxidoreductase, no gene assigned.
- 3 H2O + trimethylaminoacetone <-> CO2 + glycine betaine in the cytosol. RXN5882MetaCyc, no gene assigned.
- NADP(+) + Protein dithiol -> NADPH + Protein disulfide in the cytosol. NADPH:protein-disulfide oxidoreductase, no gene assigned.
- NADPH + oxygen + naringenin <-> 2 H2O + NADP(+) + apigenin in the cytosol. RXN7650MetaCyc, no gene assigned.
- NADP(+) + H4MPT <-> NADPH + dihydromethanopterin in the cytosol. 5,6,7,8-tetrahydromethanopterin 5,6-oxidoreductase, no gene assigned.
- 2 S-adenosyl-L-methionine + demethylated 7,8-dihydromethanopterin <-> 2 S-adenosyl-L-homocysteine + dihydromethanopterin in the cytosol. RXN10028MetaCyc, no gene assigned.
- S-adenosyl-L-methionine + Cytochrome c L-lysine <-> S-adenosyl-L-homocysteine + Cytochrome c N6-methyl-L-lysine in the cytosol. S-Adenosyl-L-methionine:cytochrome-c-L-lysine N6-methyltransferase, encoded by CTM1 [CAALFM_CR10360CA].
- S-adenosyl-L-methionine + demethylmenaquinol-10 <-> S-adenosyl-L-homocysteine + menaquinol-10 in the cytosol. RXN9361MetaCyc, no gene assigned.
- S-adenosyl-L-methionine + 3,4-dihydroxy-5-all-trans-decaprenylbenzoate <-> S-adenosyl-L-homocysteine + 3-methoxy-4-hydroxy-5-all-trans-decaprenylbenzoate in the cytosol. decaprenyldihydroxybenzoate methyltransferase, encoded by COQ3 [CAALFM_C601840CA].
- S-adenosyl-L-methionine + Cytosine (in DNA) <-> S-adenosyl-L-homocysteine + DNA N4-methylcytosine in the cytosol. S-Adenosyl-L-methionine:DNA-cytosine N-methyltransferase, no gene assigned.
- 2 S-adenosyl-L-methionine + xanthine <-> 2 S-adenosyl-L-homocysteine + theophylline in the cytosol. rxn12060, no gene assigned.
- S-adenosyl-L-methionine + m7G(5')pppR-RNA <-> S-adenosyl-L-homocysteine + m7G(5')pppRm-RNA (mRNA containing a 2'-O-methylpurine cap) in the cytosol. S-Adenosyl-L-methionine:mRNA (nucleoside-2'-O-)-methyltransferase, no gene assigned.
- S-adenosyl-L-methionine + 5-hydroxy-feruloyl-CoA <-> S-adenosyl-L-homocysteine + sinapoyl-CoA in the cytosol. S-adenosyl-L-methionine:caffeoyl-CoA 3-O-methyltransferase, no gene assigned.
- S-adenosyl-L-methionine + 2-nonaprenyl-6-hydroxyphenol <-> S-adenosyl-L-homocysteine + 2-methoxy-6-(all-trans-nonaprenyl)phenol in the cytosol. RXN9240MetaCyc, no gene assigned.
- S-adenosyl-L-methionine + demethylmenaquinol-9 <-> S-adenosyl-L-homocysteine + menaquinol-9 in the cytosol. S-adenosylmethionine:2-demethylmenaquinol-9 methyltransferase, no gene assigned.
- S-adenosyl-L-methionine + Protein L-isoaspartate <-> S-adenosyl-L-homocysteine + Protein L-isoaspartate alpha-methyl ester in the cytosol. S-Adenosyl-L-methionine:protein-L-isoaspartate O-methyltransferase, no gene assigned.
- S-adenosyl-L-methionine + 20-Methyl-21,22-didehydro-20,21-dihydrobotryococcene <-> S-adenosyl-L-homocysteine + 3,20-Dimethyl-1,2,21,22-tetradehydro-2,3,20,21-tetrahydrobotryococcene in the cytosol. R10198KEGGR10198, no gene assigned.
- S-adenosyl-L-methionine + arsenite <-> S-adenosyl-L-homocysteine + methylarsonate in the cytosol. S-adenosyl-L-methionine:arsenite As-methyltransferase, no gene assigned.
- S-adenosyl-L-homocysteine + anserine -> S-adenosyl-L-methionine + carnosine in the cytosol. S-Adenosyl-L-methionine:carnosine N-methyltransferase, encoded by CAALFM_CR08040WA.
- S-adenosyl-L-methionine + 3-Hexaprenyl-4,5-dihydroxybenzoate -> S-adenosyl-L-homocysteine + 3-Hexaprenyl-4-hydroxy-5-methoxybenzoate in the cytosol. r0985YCM606R04711, encoded by COQ3 [CAALFM_C601840CA].
- S-adenosyl-L-methionine + demethylmenaquinol-11 <-> S-adenosyl-L-homocysteine + menaquinol-11 in the cytosol. RXN9362MetaCyc, no gene assigned.
- S-adenosyl-L-methionine + 2-methoxy-6-all trans-hexaprenyl-2-methoxy-1,4-benzoquinol <-> S-adenosyl-L-homocysteine + 6-methoxy-3-methyl-2-all-trans-hexaprenyl-1,4-benzoquinol in the cytosol. 2-hexaprenyl-6-methoxy-1,4-benzoquinol methyltransferase, encoded by COQ5 [CAALFM_C205470WA].
- S-adenosyl-L-methionine + caffeoyl-CoA <-> S-adenosyl-L-homocysteine + trans-feruloyl-CoA in the cytosol. S-Adenosyl-L-methionine:caffeoyl-CoA 3-O-methyltransferase, no gene assigned.
- 3 S-adenosyl-L-methionine + S-norlaudanosoline <-> 3 S-adenosyl-L-homocysteine + (S)-reticuline in the cytosol. RXN9981MetaCyc, no gene assigned.
- S-adenosyl-L-methionine + 3-demethylubiquinol-10 <-> S-adenosyl-L-homocysteine + ubiquinol-10 in the cytosol. RXN9237MetaCyc, encoded by COQ3 [CAALFM_C601840CA].
- S-adenosyl-L-methionine + 3,4-dihydroxy-5-all-trans-octaprenylbenzoate <-> S-adenosyl-L-homocysteine + 3-methoxy-4-hydroxy-5-all-trans-octaprenylbenzoate in the cytosol. RXN9280MetaCyc, encoded by COQ3 [CAALFM_C601840CA].
- S-adenosyl-L-methionine + sarcosine <-> S-adenosyl-L-homocysteine + N,N-dimethylglycine in the cytosol. S-adenosyl-L-methionine:sarcosine N-methyltransferase, no gene assigned.
- S-adenosyl-L-methionine + 1,7-Dihydro-6H-purine-6-thione <-> S-adenosyl-L-homocysteine + 6-Methylmercaptopurine in the cytosol. S-adenosyl-L-methionine:6-mercaptopurin S-methyltransferase, no gene assigned.
- 6 H2O + 5 S-adenosyl-L-methionine + 2 demethylmenaquinone-8 <-> 5 S-adenosyl-L-homocysteine + 5 Menaquinone in the cytosol. s-adenosylmethione:2-demethylmenaquinol methyltransferase, encoded by ABP140 [CAALFM_C102190WA] or RRP8 [CAALFM_C208480WA] or RMT2 [CAALFM_C500680WA] or CAALFM_C205080CA or RMS1 [CAALFM_C503250WA] or CAALFM_C404500CA or DIM1 [CAALFM_C113730CA] or CAALFM_C205520WA or CAALFM_C500950CA or CAALFM_CR03760WA or SPB1 [CAALFM_C604160CA].
- 6 H2O + 11 NADP(+) + 9 CoA + 8 CO2 + S-adenosyl-L-homocysteine + dihydromonacolin-L -> 11 NADPH + S-adenosyl-L-methionine + acetyl-CoA + 8 malonyl-CoA in the cytosol. acyl-CoA:malonyl-CoA C-acyltransferase (decarboxylating, oxoacyl- and enoyl-reducing, thioester-hydrolysing), no gene assigned.
- 3 S-adenosyl-L-methionine + 3 dethiobiotin + Sulfur -> 3 L-methionine + 3 biotin + 3 2'-deoxyadenosine in the cytosol. r1795AORYZAE, encoded by BIO2 [CAALFM_CR01930CA].
- S-adenosyl-L-methionine + chloride <-> L-methionine + 5'-deoxy-5'-chloroadenosine in the cytosol. S-adenosyl-L-methionine:chloride adenosyltransferase, no gene assigned.
- S-methyl-L-methionine + selenocysteine <-> L-methionine + selenomethylselenocysteine in the cytosol. RXN14164MetaCyc, no gene assigned.
- L-homocysteine + S-methyl-L-methionine <-> 2 L-methionine in the cytosol. MMUMRXNMetaCyc, encoded by SAM4 [CAALFM_C108410CA].
- H2O + L-methionine + Oxidized thioredoxin <-> Reduced thioredoxin + L-Methionine (R)-S-oxide in the cytosol. L-methionine:thioredoxin-disulfide S-oxidoreductase [L-methionine (R)-S-oxide-forming], encoded by CAALFM_C602800WA.
- GDP + Reduced thioredoxin -> H2O + Oxidized thioredoxin + dGDP in the cytosol. r0978YCM606R02019, encoded by RNR3 [CAALFM_CR05570CA] or RNR1 [CAALFM_C203160CA].
- H2O + Oxidized thioredoxin + Peptide-L-methionine <-> Reduced thioredoxin + Peptide-L-methionine (R)-S-oxide in the cytosol. peptide-methionine:thioredoxin-disulfide S-oxidoreductase, encoded by CAALFM_C101040WA.
- H2O + Oxidized thioredoxin + Peptide-L-methionine <-> Reduced thioredoxin + Peptide-L-methionine (S)-S-oxide in the cytosol. peptide-L-methionine:thioredoxin-disulfide S-oxidoreductase [L-methionine (S)-S-oxide-forming], no gene assigned.
- H2O + L-methionine + Oxidized thioredoxin <-> Reduced thioredoxin + L-Methionine (S)-S-oxide in the cytosol. L-methionine:thioredoxin-disulfide S-oxidoreductase, no gene assigned.
- UDP + Reduced thioredoxin <-> H2O + Oxidized thioredoxin + dUDP in the cytosol. R533ANIGERR02018, encoded by RNR3 [CAALFM_CR05570CA] or RNR1 [CAALFM_C203160CA].
- Reduced thioredoxin + prostaglandin-H2 <-> Oxidized thioredoxin + prostaglandin F2alpha in the cytosol. thioredoxin:(5Z,9alpha,11alpha,13E,15S)-9,11-epidioxy-15-hydroxy-prosta-5,13-dienoate oxidoreductase, no gene assigned.
- NADPH + Oxidized thioredoxin -> NADP(+) + Reduced thioredoxin in the cytosol. r1038YCM606R02016, encoded by TRR1 [CAALFM_C502710WA].
- NADPH + UDP-glucose <-> H2O + NADP(+) + UDP-L-rhamnose in the cytosol. UDP-L-rhamnose synthase, no gene assigned.
- NADPH + oxygen + trans-3,4-Dihydro-3,4-dihydroxy-7,12-dimethylbenz[a]anthracene <-> H2O + NADP(+) + (1aalpha,2beta,3alpha,11calpha)-1a,2,3,11c-Tetrahydro-6,11-dimethylbenzo[6,7]phenanthro[3,4-b]oxirene-2,3-diol in the cytosol. R09418, encoded by DIT2 [CAALFM_CR04630CA].
- NADP(+) + CoA + 3-Oxopropanoate -> NADPH + CO2 + acetyl-CoA in the cytosol. 3-Oxopropanoate:NADP+ oxidoreductase (decarboxylating,, encoded by ALD6 [CAALFM_C405130CA].
- acetyl-CoA + coniferyl alcohol <-> CoA + coniferyl acetate in the cytosol. coniferyl alcohol acetyltransferase, no gene assigned.
- ATP + acetyl-CoA + bicarbonate -> ADP + phosphate + malonyl-CoA in the cytosol. r0108YCM606R00742, encoded by ACC1 [CAALFM_CR00640WA].
- malonyl-CoA + myristoyl-CoA -> CoA + CO2 + 3-oxopalmitoyl-CoA in the cytosol. ry17YCM606, encoded by CAALFM_C305280CA or FEN1 [CAALFM_C112790CA] or FEN12 [CAALFM_C203230CA].
- CoA + 3-oxopalmitoyl-CoA -> acetyl-CoA + myristoyl-CoA in the cytosol. r0102YCM606R03991, encoded by POT1-2 [CAALFM_C200780WA] or FOX3 [CAALFM_C301460CA] or POT1 [CAALFM_CR00150CA].
- CoA + 3-(4-hydroxyphenyl)-3-oxo-propionyl-CoA <-> acetyl-CoA + 4-hydroxybenzoyl-CoA in the cytosol. 3-oxoacyl CoA thiolase, encoded by POT1-2 [CAALFM_C200780WA] or FOX3 [CAALFM_C301460CA] or POT1 [CAALFM_CR00150CA].
- CoA + S-acetyldihydrolipoamide <-> acetyl-CoA + dihydrolipoamide in the cytosol. r113ANIDULANS, encoded by LAT1 [CAALFM_C701640WA].
- acetyl-CoA + deacetylcephalosporin-C -> CoA + cephalosporin-C in the cytosol. acetyl-CoA:deacetylcephalosporin-C O-acetyltransferase, no gene assigned.
- H2O + oxygen + cephalosporin-C -> H2O2 + NH3 + 7-(5-carboxyl-5-oxopentanyl)-aminocephalosporinate in the cytosol. cephalosporin C:oxygen oxidoreductase (deaminating), encoded by DAO1 [CAALFM_C103670CA].
- acetyl-CoA + n-butanol <-> CoA + butyl acetate in the cytosol. alcohol acyltransferase, no gene assigned.
- 16 NADPH + acetyl-CoA + 8 malonyl-CoA -> 8 H2O + 16 NADP(+) + 8 CoA + 8 CO2 + stearoyl-CoA in the cytosol. ry2YCM606, encoded by FAS1 [CAALFM_C500190CA] and FAS2 [CAALFM_C304830CA].
- NADPH + Palmitoylglycerone phosphate <-> NADP(+) + 1-palmitoylglycerol 3-phosphate in the cytosol. r25iLC915R03357, encoded by AYR1 [CAALFM_C300900CA] or AYR2 [CAALFM_C603270CA].
- NADP(+) + Acyl-[acp] -> NADPH + trans-2,3-Dehydroacyl-[acyl-carrier protein] in the cytosol. acyl-[acyl-carrier protein]:NADP+ oxidoreductase, no gene assigned.
- NADPH + oxygen + 4-(N-Nitrosomethylamino)-1-(3-pyridyl)-1-butanone <-> H2O + NADP(+) + 4-Hydroxy-4-(methylnitrosoamino)-1-(3-pyridinyl)-1-butanone in the cytosol. R09423, encoded by (COQ6 [CAALFM_C103550CA] and CAALFM_C501290CA) or (DIT2 [CAALFM_CR04630CA] and DIT1 [CAALFM_CR04640WA]).
- NADPH + 3-Ketopimeloyl-[acp] methyl ester <-> NADP(+) + 3-Hydroxypimeloyl-[acp] methyl ester in the cytosol. 3-hydroxypimeloyl-[acp]-methyl-ester:NADP+ oxidoreductase, encoded by CAALFM_CR00710CA.
- NADPH + 5-amino-6-(5-phosphoribosylamino)uracil <-> NADP(+) + 5-amino-6-(5-phospho-D-ribitylamino)uracil in the cytosol. r1776AORYZAER03458, no gene assigned.
- H2O + NADP(+) + 6-oxohexanoate -> NADPH + adipate in the cytosol. 6-Oxohexanoate:NADP oxidoreductase, no gene assigned.
- NADPH + 4-(N-Nitrosomethylamino)-1-(3-pyridyl)-1-butanone <-> NADP(+) + 4-(Methylnitrosamino)-1-(3-pyridyl)-1-butanol in the cytosol. carbonyl reductase, no gene assigned.
- NADP(+) + Homotrypanothione <-> NADPH + Homotrypanothione disulfide in the cytosol. homotrypanothione:NADP+ oxidoreductase, no gene assigned.
- NADPH + oxygen + Benzo[a]pyrene <-> H2O + NADP(+) + Benzo[a]pyrene-4,5-epoxide in the cytosol. Benzpyrene,NADPH:oxygen oxidoreductase (RH-hydroxylating or -epoxidizing), encoded by (COQ6 [CAALFM_C103550CA] and CAALFM_C501290CA) or (DIT2 [CAALFM_CR04630CA] and DIT1 [CAALFM_CR04640WA]).
- NADPH + oxygen + 2-methoxy-6-(all-trans-heptaprenyl)phenol <-> H2O + NADP(+) + 2-methoxy-6-all trans-heptaprenyl-2-methoxy-1,4-benzoquinol in the cytosol. RXN9226MetaCyc, no gene assigned.
- NADPH + 2,5-didehydro-D-gluconate <-> NADP(+) + 2-keto-L-gulonate in the cytosol. RXN07020MetaCyc, no gene assigned.
- 3 NADPH + 3 oxygen + 4alpha,14alpha-dimethyl-5alpha-cholesta-8,24-dien-3beta-ol <-> 4 H2O + 3 NADP(+) + formate + 4alpha-methyl-5alpha-cholesta-8,14,24-trien-3beta-ol in the cytosol. 4alpha,14alpha-dimethyl-5alpha-cholesta-8,24-dien-3beta-ol demethylase, encoded by ERG11 [CAALFM_C500660CA].
- NADP(+) + Dodecanoyl-[acyl-carrier protein] -> NADPH + trans-Dodec-2-enoyl-[acp] in the cytosol. r196iLC915R04725, encoded by FAS1 [CAALFM_C500190CA] and FAS2 [CAALFM_C304830CA].
- (R)-3-Hydroxydodecanoyl-[acp] <-> H2O + trans-Dodec-2-enoyl-[acp] in the cytosol. r1218AORYZAER04965, encoded by (FAS1 [CAALFM_C500190CA] and FAS2 [CAALFM_C304830CA]) or CAALFM_CR04240CA.
- NADP(+) + L-gulono-1,4-lactone <-> NADPH + D-glucuronolactone in the cytosol. GLUCURONOLACTONEREDUCTASERXNMetaCyc, no gene assigned.
- 2 H2O + NAD(+) + D-glucuronolactone -> NADH + D-glucarate in the cytosol. RXN14225MetaCyc, encoded by CAALFM_C100410CA or ALD5 [CAALFM_C202970CA] or CAALFM_C702010CA.
- NADPH + oxygen + 4-ethylphenol <-> H2O + NADP(+) + S-1-(4-hydroxyphenyl)-ethanol in the cytosol. rxn04699, encoded by COQ6 [CAALFM_C103550CA] and CAALFM_C501290CA.
- NADPH + 3-Ketoglutaryl-[acp] methyl ester <-> NADP(+) + 3-Hydroxyglutaryl-[acp] methyl ester in the cytosol. 3-hydroxyglutaryl-[acp]-methyl-ester:NADP+ oxidoreductase, encoded by CAALFM_CR00710CA.
- NADPH + campest-4-en-3-one <-> NADP(+) + (5alpha)-campestan-3-one in the cytosol. 5alpha-campestan-3-one:NADP+ delta4-oxidoreductase, no gene assigned.
- NADPH + oxygen + aflatoxin B1 <-> H2O + NADP(+) + Aflatoxin B1-endo-8,9-epoxide in the cytosol. R09407, encoded by DIT2 [CAALFM_CR04630CA].
- NADPH + oxygen + benzoic acid <-> NADP(+) + 6-hydroxy-2-cyclohexen-one-carboxylate in the cytosol. RXN12257MetaCyc, no gene assigned.
- 2 NADPH + Methylselenic acid <-> 2 H2O + 2 NADP(+) + Methaneselenol in the cytosol. methaneselenol:NADP+ oxidoreductase, encoded by TRR1 [CAALFM_C502710WA].
- B00002 + 6 H2O + NADPH + acetyl-CoA + malonyl-CoA <-> NADP(+) + 2 CoA + 4 CO2 + a long-chain fatty acid in the cytosol. FATTYACIDSYNTHASERXNMetaCyc, no gene assigned.
- H2O + NADP(+) + 4-hydroxybenzaldehyde <-> NADPH + 4-hydroxybenzoate in the cytosol. 4-Hydroxybenzaldehyde:NADP+ oxidoreductase, no gene assigned.
- 4-hydroxybenzoate + all-trans-nonaprenyl diphosphate <-> diphosphate + nonaprenyl 4-hydroxybenzoate in the cytosol. r0249YCM606R07273, encoded by CAALFM_CR10600CA.
- nonaprenyl 4-hydroxybenzoate <-> H2O + 2-Methyl-6-nonaprenyl-benzene-1,4-diol in the cytosol. RXN12944MetaCyc, no gene assigned.
- homogentisate + all-trans-nonaprenyl diphosphate <-> CO2 + diphosphate + 2-Methyl-6-nonaprenyl-benzene-1,4-diol in the cytosol. all-trans-nonaprenyl-diphosphate:homogentisate nonaprenyltransferase (decarboxylating), no gene assigned.
- NADPH + oxygen + nonaprenyl 4-hydroxybenzoate <-> H2O + NADP(+) + 3,4-dihydroxy-5-all-trans-nonaprenylbenzoate in the cytosol. RXN9278MetaCyc, no gene assigned.
- NADPH + oxygen + 4-hydroxy-3-octaprenylbenzoate <-> H2O + NADP(+) + 3,4-dihydroxy-5-all-trans-octaprenylbenzoate in the cytosol. RXN9277MetaCyc, no gene assigned.
- H2O + NADP(+) + acetaldehyde -> NADPH + acetate in the cytosol. r0173YCM606R00711, encoded by CAALFM_CR04870CA.
- O-acetyl-L-serine + hydrogen selenide <-> acetate + selenocysteine in the cytosol. O3-Acetyl-L-serine acetate-lyase (adding hydrogen sulfide), encoded by MET15 [CAALFM_C400200CA] or CAALFM_C602960WA or CAALFM_C704210CA.
- H2O + melatonin <-> acetate + 5-methoxytryptamine in the cytosol. melatonin deacetylase, no gene assigned.
- H2O + N-acetylpuromycin <-> acetate + puromycin in the cytosol. N-acetylpuromycin N-acetylhydrolase, no gene assigned.
- H2O + 2,4,6-trioxoheptanoate <-> acetate + acetylpyruvate in the cytosol. R306RXNMetaCyc, no gene assigned.
- H2O + 1-(2-acetamido-2-deoxy-alpha-D-glucopyranosyl)-1D-myo-inositol <-> acetate + 1-(2-amino-2-deoxy-alpha-D-glucopyranoside)-1D-myo-inositol in the cytosol. RXN1G2MetaCyc, no gene assigned.
- diphosphate + acetate <-> phosphate + acetylphosphate in the cytosol. Pyrophosphate:acetate phosphotransferase, no gene assigned.
- sulfite + acetylphosphate -> phosphate + sulfoacetaldehyde in the cytosol. acetyl-phosphate:sulfite S-acetyltransferase (acyl-phosphate hydrolysing, 2-oxoethyl-forming), no gene assigned.
- H2O + 2-Acetamido-2-deoxy-D-glucose <-> acetate + D-glucosamine in the cytosol. N-Acetyl-D-glucosamine amidohydrolase, no gene assigned.
- H2O + 4-methylumbelliferyl acetate <-> acetate + 4-methylumbelliferone in the cytosol. 4-Methylumbelliferyl-acetate acylhydrolase, no gene assigned.
- thiosulfate + O-acetyl-L-serine <-> acetate + S-sulfo-L-cysteine in the cytosol. O3-Acetyl-L-serine acetate-lyase (adding hydrogen sulfide), no gene assigned.
- acetate + acetoacetyl-CoA <-> acetyl-CoA + acetoacetate in the cytosol. Acetoacetyl-CoA:acetate CoA-transferase, no gene assigned.
- acetyl-CoA + D-glucosamine 6-phosphate <-> CoA + N-acetyl-D-glucosamine 6-phosphate in the cytosol. r0760YCM606R02058, encoded by GNA1 [CAALFM_C203870WA].
- (R)-lactate + N-acetyl-D-glucosamine 6-phosphate <-> H2O + N-acetyl-beta-muramate 6-phosphate in the cytosol. N-acetylmuramate 6-phosphate hydrolase, no gene assigned.
- H2O + ATP + 1,6-anhydro-N-acetyl-beta-muramate <-> ADP + N-acetyl-beta-muramate 6-phosphate in the cytosol. RXN04621MetaCyc, no gene assigned.
- N-acetyl-D-glucosamine 6-phosphate <-> N-Acetyl-alpha-D-glucosamine 1-phosphate in the cytosol. r0882YCM606R08193, encoded by AGM1 [CAALFM_C113760WA].
- UTP + N-Acetyl-alpha-D-glucosamine 1-phosphate <-> diphosphate + UDP-N-acetyl-D-glucosamine in the cytosol. r1069YCM606R00416, encoded by UAP1 [CAALFM_C502530WA].
- H2O + UDP-N-acetyl-D-glucosamine -> UDP + chitin in the cytosol. r0272YCM606R02335, encoded by CHS3 [CAALFM_C113110CA] or CHS8 [CAALFM_C300710WA] or CHS1 [CAALFM_C702770WA] or CHS2 [CAALFM_CR09020CA].
- B00002 + chitin <-> N-Acetyl-D-glucosaminide in the cytosol. [1,4-(N-Acetyl-beta-D-glucosaminyl)]n glycanohydrolase, encoded by CHT1 [CAALFM_CR00180CA] or CHT3 [CAALFM_CR10110WA] or CHT2 [CAALFM_C504130CA] or CHT4 [CAALFM_C202010CA].
- chitin <-> 2-Acetamido-2-deoxy-D-glucose in the cytosol. [1,4-(N-Acetyl-beta-D-glucosaminyl)]n glycanohydrolase, encoded by CHT1 [CAALFM_CR00180CA] or CHT3 [CAALFM_CR10110WA] or CHT2 [CAALFM_C504130CA] or CHT4 [CAALFM_C202010CA].
- 2-Acetamido-2-deoxy-D-mannose <-> 2-Acetamido-2-deoxy-D-glucose in the cytosol. R381RXNMetaCyc, no gene assigned.
- H2O + chitotriose <-> 2-Acetamido-2-deoxy-D-glucose + chitobiose in the cytosol. beta-N-acetylglucosaminidase, encoded by HEX1 [CAALFM_C503610WA].
- H2O + N4-(beta-N-acetyl-D-glucosaminyl)-L-asparagine <-> 2-Acetamido-2-deoxy-D-glucose + L-asparagine in the cytosol. 1-beta-Aspartyl-N-acetyl-D-glucosaminylamine L-asparaginohydrolase, no gene assigned.
- H2O + N-acetyl-beta-D-glucosamine(anhydrous)-N-acetylmuramate <-> 2-Acetamido-2-deoxy-D-glucose + 1,6-anhydro-N-acetyl-beta-muramate in the cytosol. glcNAc-1,6-anhMurNAcaminidase, encoded by HEX1 [CAALFM_C503610WA].
- H2O + L-asparagine -> L-aspartate + NH3 in the cytosol. r0679YCM606R00485, encoded by CAALFM_CR10170CA.
- ATP + L-aspartate + NH3 -> diphosphate + AMP + L-asparagine in the cytosol. r567AORYZAER00483, encoded by ASN1 [CAALFM_C209060CA].
- L-asparagine + 2-Oxo acid <-> L-2-Amino acid + 2-oxosuccinamate in the cytosol. L-Asparagine:2-oxo-acid aminotransferase, no gene assigned.
- L-ornithine + 2-Oxo acid <-> L-2-Amino acid + L-Glutamate 5-semialdehyde in the cytosol. L-Ornithine:2-oxo-acid aminotransferase, encoded by CAR2 [CAALFM_C400160CA].
- H2O + NAD(+) + L-Glutamate 5-semialdehyde -> NADH + L-glutamate in the cytosol. R449ANIGERR00245, encoded by PUT2 [CAALFM_C504880CA].
- 2-oxoglutarate + L-dopa <-> L-glutamate + 3,4-dihydroxyphenylpyruvate in the cytosol. 3,4-Dihydroxy-L-phenylalanine:2-oxoglutarate aminotransferase, no gene assigned.
- ATP + L-glutamate + NH3 -> ADP + phosphate + L-glutamine in the cytosol. r0476YCM606R00253, encoded by GLN1 [CAALFM_CR05050WA].
- H2O + ATP + L-glutamine + 5'-Phosphoribosyl-N-formylglycinamide -> ADP + phosphate + L-glutamate + 2-(Formamido)-N1-(5'-phosphoribosyl)acetamidine in the cytosol. r0079YCM606R04463, encoded by ADE6 [CAALFM_CR04740CA].
- NADH + L-glutamate + L-2-aminoadipate 6-semialdehyde -> H2O + NAD(+) + L-saccharopine in the cytosol. N6-(L-1,3-Dicarboxypropyl)-L-lysine:NAD+ oxidoreductase;; N6-(L-1,3-Dicarboxypropyl)-L-lysine:NAD+ oxidoreductase (L-glutamate-forming), no gene assigned.
- NAD(+) + 3-[(3aS,4S,5R,7aS)-5-hydroxy-7a-methyl-1-oxo-octahydro-1H-inden-4-yl]-3-hydroxypropanoyl-CoA <-> NADH + 3-[(3aS,4S,5R,7aS)-5-hydroxy-7a-methyl-1-oxo-octahydro-1H-inden-4-yl]-3-oxopropanoyl-CoA in the cytosol. RXN12750MetaCyc, no gene assigned.
- H2O + 3-[(3aS,4S,5R,7aS)-5-hydroxy-7a-methyl-1-oxo-octahydro-1H-inden-4-yl]-3-oxopropanoyl-CoA <-> acetyl-CoA + 3-[(3aS,4S,5R,7aS)-5-hydroxy-7a-methyl-1-oxo-octahydro-1H-indene-4-carboxylate in the cytosol. RXN12751MetaCyc, encoded by POT1-2 [CAALFM_C200780WA] or FOX3 [CAALFM_C301460CA] or POT1 [CAALFM_CR00150CA].
- NAD(+) + CoA + S-acetyldihydrolipoamide <-> NADH + acetyl-CoA + lipoamide in the cytosol. R64ANIGER, encoded by LAT1 [CAALFM_C701640WA].
- CoA + 3,22-dioxochol-4-en-24-oyl-CoA <-> acetyl-CoA + 3-oxo-23,24-bisnorchol-4-en-22-oyl-CoA in the cytosol. 3-oxoacyl CoA thiolase, encoded by POT1-2 [CAALFM_C200780WA] or FOX3 [CAALFM_C301460CA] or POT1 [CAALFM_CR00150CA].
- acetyl-CoA + benzyl alcohol <-> CoA + benzylacetate in the cytosol. acetyl-coenzyme A:acetyl alcohol acetyltransferase, no gene assigned.
- acetyl-CoA + 1-O-[2-(L-Cysteinamido)-2-deoxy-alpha-D-glucopyranosyl]-1D-myo-inositol <-> CoA + 1-D-myo-inosityl-2-(N-acetylcysteinyl)amido-2-deoxy-alpha-D-glucopyranoside in the cytosol. acetyl-CoA:desacetylmycothiol N-acetyltransferase, no gene assigned.
- acetyl-CoA + desacetylmycothiol <-> CoA + 1-D-myo-inosityl-2-(N-acetylcysteinyl)amido-2-deoxy-alpha-D-glucopyranoside in the cytosol. RXN1G4MetaCyc, no gene assigned.
- acetyl-CoA + 2-phenylethanol -> CoA + phenethyl acetate in the cytosol. r0162YCM606, no gene assigned.
- acetyl-CoA + choline -> CoA + acetylcholine in the cytosol. Acetyl-CoA:choline O-acetyltransferase, no gene assigned.
- H2O + acetylcholine -> acetate + choline in the cytosol. Acetylcholine aectylhydrolase, no gene assigned.
- (S)-citramalate <-> pyruvate + acetate in the cytosol. (2S)-2-hydroxy-2-methylbutanedioate pyruvate-lyase (acetate-forming);; (3S)-citramalate pyruvate-lyase, no gene assigned.
- oxygen + phosphate + pyruvate -> CO2 + H2O2 + acetyl phosphate in the cytosol. R66ANIGER, no gene assigned.
- 4 pyruvate + 3 cadaverine <-> 3 H2O + 4 L-alanine + 17-oxosparteine in the cytosol. RXN8688MetaCyc, no gene assigned.
- H2O + ala-asp <-> L-aspartate + L-alanine in the cytosol. RXN06975MetaCyc, no gene assigned.
- ATP + L-aspartate + L-citrulline -> diphosphate + AMP + N-(L-Arginino)succinate in the cytosol. r0208YCM606R01954, encoded by ARG1 [CAALFM_CR00620CA].
- H2O + ATP + L-aspartate + L-glutamine -> diphosphate + AMP + L-glutamate + L-asparagine in the cytosol. r0211YCM606R00578, encoded by ASN1 [CAALFM_C209060CA].